Organisms with evidence: Arabidopsis thaliana col Inferred from experiment [Li96b], Bacillus subtilis, Escherichia coli K-12 substr. MG1655, Sulfolobus solfataricus, Thermococcus kodakarensis, Thermotoga maritima
Source: MetaCyc

Reaction steps:
1. chorismate + L-glutamine => H+ + anthranilate + L-glutamate + pyruvate (EC 4.1.3.27)
   enzyme: anthranilate synthase [Escherichia coli], encoded by trpE (b1264) + trpD (b1263); cofactors: Mg2+; inhibited by L-tryptophan (noncompetitive), L-tryptophan (competitive), 7-methyl-L-tryptophan (competitive); located in cytosol
   enzyme: anthranilate synthase [Ruta graveolens], encoded by AANTSYNB (Q41156)
   enzyme: anthranilate synthase [Pseudomonas aeruginosa], encoded by phnB (PA1002) + phnA (PA1001), trpG (PA0649) + trpE (PA0609)
   enzyme: anthranilate synthase [Sulfolobus solfataricus], encoded by trpE (SSO0893) + trpG (SSO0894); inhibited by L-tryptophan (competitive)
   enzyme: anthranilate synthase [Thermotoga maritima], encoded by trpE (TM_0142) + trpGD (TM_0141)
2. anthranilate + 5-phospho-α-D-ribose 1-diphosphate <=> N-(5-phosphoribosyl)-anthranilate + diphosphate (EC 2.4.2.18)
   enzyme: anthranilate phosphoribosyl transferase [Escherichia coli], encoded by trpD (b1263)
   enzyme: anthranilate phosphoribosyltransferase [Thermotoga maritima], encoded by trpGD (TM_0141)
3. N-(5-phosphoribosyl)-anthranilate => 1-(2-carboxyphenylamino)-1-deoxy-D-ribulose 5-phosphate (EC 5.3.1.24)
   enzyme: phosphoribosylanthranilate isomerase [Thermotoga maritima], encoded by trpF (TM_0139)
   enzyme: phosphoribosylanthranilate isomerase [Chlamydia trachomatis], encoded by trpF (CTL0581)
   enzyme: phosphoribosylanthranilate isomerase [Escherichia coli], encoded by trpC (b1262); located in cytosol
4. H+ + 1-(2-carboxyphenylamino)-1-deoxy-D-ribulose 5-phosphate => (1S,2R)-1-C-(indol-3-yl)glycerol 3-phosphate + CO2 + H2O (EC 4.1.1.48)
   enzyme: indole-3-glycerol phosphate synthase [Thermotoga maritima], encoded by trpC (TM_0140); inhibited by phosphate (competitive)
   enzyme: indole-3-glycerol phosphate synthase [Escherichia coli], encoded by trpC (b1262); inhibited by 5-fluoroanthranilate, 4-methylanthranilate, 5-methylanthranilate, 3-methylanthranilate, anthranilate, rCdRP; located in cytosol
   enzyme: indole-3-glycerol phosphate synthase [Thermococcus kodakarensis], encoded by trpC (TK0252)
   enzyme: indole-3-glycerol phosphate synthase [Sulfolobus solfataricus], encoded by trpC (SSO0895)
5. (1S,2R)-1-C-(indol-3-yl)glycerol 3-phosphate <=> indole + D-glyceraldehyde 3-phosphate (EC 4.1.2.8)
   enzyme: tryptophan synthase subunit α [Thermococcus kodakarensis], encoded by trpA (TK0258)
   enzyme: indole-3-glycerol phosphate lyase [Zea mays], encoded by Bx1 (P42390)
   enzyme: Indole-3-glycerol phosphate lyase [Zea mays], encoded by Igl (Q9FQ77)
   enzyme: indoleglycerol phosphate aldolase [Thermotoga maritima], encoded by trpA (TM_0137); located in cytosol
   enzyme: indoleglycerol phosphate aldolase [Escherichia coli], encoded by trpA (b1260); inhibited by indolepropanol phosphate (competitive); located in cytosol
6. L-serine + indole => L-tryptophan + H2O (EC 4.2.1.122)
   enzyme: tryptophan synthase [Thermotoga maritima], encoded by trpB2 (TM_0539), trpB1 (TM_0138)
   enzyme: tryptophan synthase [Arabidopsis thaliana], encoded by TSB1 (At5g54810); located in plastid
   enzyme: tryptophan synthase [Escherichia coli], encoded by trpB (b1261); cofactors: pyridoxal 5'-phosphate; located in cytosol
   enzyme: tryptophan synthase β subunit dimer [Thermococcus kodakarensis], encoded by trpB (TK0257)
   enzyme: tryptophan synthase [Arabidopsis thaliana], encoded by TSBType2 (Q9FFW8)

Genes (17): trpE, trpD, AANTSYNB, phnB, phnA, trpG, trpGD, trpF, trpC, trpA, Bx1, Igl, trpB2, TSB1, trpB1, trpB, TSBType2

The pathway described above is: L-tryptophan biosynthesis

Identifier: TRPSYN-PWY
Pathway class: L-tryptophan Biosynthesis
Part of: superpathway of L-tryptophan biosynthesis
Linked pathways: L-serine -> L-serine biosynthesis I; L-glutamine -> L-glutamine biosynthesis I; 5-phospho-α-D-ribose 1-diphosphate -> PRPP biosynthesis
Expected taxonomic range: Fungi; Archaea; Bacteria; Embryophyta
References: PMID 2679363, 8587994, 15262409, 7007895

Summary:
Tryptophan biosynthesis in microbes involves five enzymes, encoded by 7 genes. The genes (trpA,B,C,D,E,F) are usually arranged in a single cluster [PMID 2679363], and form an operon whose transcription is negatively regulated by tryptophan [PMID 7007895]. Additional regulation mechanisms exist at the translational and post-translational levels, presumably because tryptophan synthesis is very expensive (78 mol ATP for each mol of tryptophan produced). In addition, hyperthermophilic organisms usually have an additional gene, trpB2, which is located outside of the tryptophan operon. This gene encodes an additional enzyme which is similar to a subunit of tryptophan synthase.

The two last steps in this pathway are catalyzed by a single enzyme, tryptophan synthase, which is composed of two α and two β subunits (E.C. reaction 4.2.1.20). However, it has been shown that each of the subunits is responsible for catalyzing an individual step, and is able to catalyze that step on its own. Thus, the activity of tryptophan synthase was divided into two individual steps in the pathway, each catalyzed by the corresponding subunit.
